MNXR107626: ATP:protein-L-histidine N(pi)-phosphotransferase

Reaction: H(+) + Protein histidine + ATP = ADP + Protein N(pi)-phospho-L-histidine
Mass and charge balanced.
Compounds:
- H(+) (MNXM1; mnx:PROTON), H, charge 1, SMILES [H+]
- Protein histidine (MNXM3704; keggC:C00615), C7H8N4O2*2, charge 0, SMILES [*]NC(=O)[C@H](CC1=CNC=N1)NC([*])=O
- ATP (MNXM3; chebi:30616), C10H12N5O13P3, charge -4, SMILES NC1=NC=NC2=C1N=CN2[C@@H]1O[C@H](COP(=O)([O-])OP(=O)([O-])OP(=O)([O-])[O-])[C@@H](O)[C@H]1O
- ADP (MNXM40333; chebi:456216), C10H12N5O10P2, charge -3, SMILES NC1=NC=NC2=C1N=CN2[C@@H]1O[C@H](COP(=O)([O-])OP(=O)([O-])[O-])[C@@H](O)[C@H]1O
- Protein N(pi)-phospho-L-histidine (MNXM90093; keggC:C04261), C7H9N4O5P*2, charge 0, SMILES [*]NC(=O)[C@H](CC1=CN=CN1P(=O)(O)O)NC([*])=O
EC numbers: 2.7.13.1 (protein-histidine pros-kinase)

The same reaction in each source database:
- KEGG R02625 (ATP:protein-L-histidine N(pi)-phosphotransferase): ATP + Protein histidine <=> ADP + Protein N(pi)-phospho-L-histidine
- ModelSEED rxn06197 (ATP:protein-L-histidine N(pi)-phosphotransferase; R02625): ATP + Protein histidine = ADP + H+ + Protein N-pros-phosphohistidine
